Dihydroalprenolol
Rattus norvegicus, Comparative Toxicogenomics Database, MeSH D004082

Dihydroalprenolol binds to protein:
- Adrb1, Adrb2 (PMID 2462161)

Interactions in context:
- Atenolol inhibits the reaction [Dihydroalprenolol binds to ADRB1 protein] (PMID 2462161)
- Carvedilol inhibits the reaction [Dihydroalprenolol binds to ADRB1 protein] (PMID 2462161)
- Labetalol inhibits the reaction [Dihydroalprenolol binds to ADRB1 protein] (PMID 2462161)
- Nebivolol inhibits the reaction [Dihydroalprenolol binds to ADRB1 protein] (PMID 2462161)
- Pindolol inhibits the reaction [Dihydroalprenolol binds to ADRB1 protein] (PMID 2462161)
- Propranolol inhibits the reaction [Dihydroalprenolol binds to ADRB1 protein] (PMID 2462161)
- Atenolol inhibits the reaction [Dihydroalprenolol binds to ADRB2 protein] (PMID 2462161)
- Carvedilol inhibits the reaction [Dihydroalprenolol binds to ADRB2 protein] (PMID 2462161)
- Labetalol inhibits the reaction [Dihydroalprenolol binds to ADRB2 protein] (PMID 2462161)
- Pindolol inhibits the reaction [Dihydroalprenolol binds to ADRB2 protein] (PMID 2462161)
- Propranolol inhibits the reaction [Dihydroalprenolol binds to ADRB2 protein] (PMID 2462161)
